(S)-1-Pyrroline-5-carboxylate
KEGG compound C03912
Also called: L-1-Pyrroline-5-carboxylate; 1-Pyrroline-5-carboxylate

Properties
Formula: C5H7NO2
Exact mass: 113.0477
Mol weight: 113.11

Reactions
(S)-1-Pyrroline-5-carboxylate + NAD+ + 2 H2O <=> L-Glutamate + NADH + H+ (R00707, EC 1.2.1.88)
(S)-1-Pyrroline-5-carboxylate + NADP+ + 2 H2O <=> L-Glutamate + NADPH + H+ (R00708, EC 1.2.1.88)
L-Proline + NAD+ <=> (S)-1-Pyrroline-5-carboxylate + NADH + H+ (R01248, EC 1.5.1.2)
L-Proline + NADP+ <=> (S)-1-Pyrroline-5-carboxylate + NADPH + H+ (R01251, EC 1.5.1.2)
L-Proline + Quinone <=> (S)-1-Pyrroline-5-carboxylate + Hydroquinone (R01253, EC 1.5.5.2)
L-Glutamate 5-semialdehyde <=> (S)-1-Pyrroline-5-carboxylate + H2O (R03314)
Malonyl-CoA + (S)-1-Pyrroline-5-carboxylate + H2O <=> CoA + (2S,5S)-trans-Carboxymethylproline + CO2 (R10485, EC 2.3.1.226)
L-Proline + FAD <=> (S)-1-Pyrroline-5-carboxylate + FADH2 (R10507, EC 1.5.-.-)
Hydroxyproline <=> (S)-1-Pyrroline-5-carboxylate + H2O (R11819, EC 4.2.1.172)

Pathways
Alanine, aspartate and glutamate metabolism (map00250)
Arginine and proline metabolism (map00330)
Carbapenem biosynthesis (map00332)
Metabolic pathways (map01100)
Biosynthesis of secondary metabolites (map01110)
Biosynthesis of amino acids (map01230)

Modules
Proline biosynthesis, glutamate => proline (M00015)
Carbapenem-3-carboxylate biosynthesis, pyrroline-5-carboxylate + malonyl-CoA => carbapenem-3-carboxylate (M00675)
Proline degradation, proline => glutamate (M00970)
Proline metabolism (M00972)

Cross-references
PubChem: 6642
ChEBI: 17388 371
KNApSAcK: C00007606
J-GLOBAL: J654.872E
